GRHPR
Organism: Homo sapiens

Complexes listed under this subunit:
GRHPR x4 [PDB; PDB:2h1s, PDB:2gcg, PDB:2q50, PDB:2wwr]